Deacylation: reactions of human microbiome metabolites

Source: MiMeDB, the Microbial Metabolites Database

Reactions (main precursor => main product)
CL(14:1(11Z)/16:1(9Z)/18:0/18:1(9Z)) => 2-MLCL(14:1(11Z)/0:0/18:0/18:1(9Z)); enzyme: Cardiolipin-specific deacylase 1, mitochondrial; found in 2 microbes, among them Saccharomyces cerevisiae, Schizosaccharomyces pombe; source RHEA
CL(14:1(11Z)/18:0/20:0/20:1(11Z)) => 2-MLCL(14:1(11Z)/0:0/20:0/20:1(11Z)); enzyme: Cardiolipin-specific deacylase 1, mitochondrial; found in 2 microbes, among them Saccharomyces cerevisiae, Schizosaccharomyces pombe; source RHEA
CL(14:1(11Z)/18:0/20:0/20:1(13Z)) => 2-MLCL(14:1(11Z)/0:0/20:0/20:1(13Z)); enzyme: Cardiolipin-specific deacylase 1, mitochondrial; found in 2 microbes, among them Saccharomyces cerevisiae, Schizosaccharomyces pombe; source RHEA
CL(14:1(11Z)/18:0/20:1(11Z)/20:1(11Z)) => 2-MLCL(20:1(11Z)/20:1(11Z)/14:1(11Z)/0:0); enzyme: Cardiolipin-specific deacylase 1, mitochondrial; found in 2 microbes, among them Saccharomyces cerevisiae, Schizosaccharomyces pombe; source RHEA
CL(14:1(11Z)/18:0/20:1(11Z)/20:1(13Z)) => 2-MLCL(20:1(11Z)/20:1(13Z)/14:1(11Z)/0:0); enzyme: Cardiolipin-specific deacylase 1, mitochondrial; found in 2 microbes, among them Saccharomyces cerevisiae, Schizosaccharomyces pombe; source RHEA
CL(14:1(11Z)/18:0/20:1(13Z)/20:1(11Z)) => 2-MLCL(20:1(13Z)/20:1(11Z)/14:1(11Z)/0:0); enzyme: Cardiolipin-specific deacylase 1, mitochondrial; found in 2 microbes, among them Saccharomyces cerevisiae, Schizosaccharomyces pombe; source RHEA
CL(14:1(11Z)/18:0/20:1(13Z)/20:1(13Z)) => 2-MLCL(20:1(13Z)/20:1(13Z)/14:1(11Z)/0:0); enzyme: Cardiolipin-specific deacylase 1, mitochondrial; found in 2 microbes, among them Saccharomyces cerevisiae, Schizosaccharomyces pombe; source RHEA
CL(14:1(11Z)/18:1(11Z)/14:1(11Z)/18:1(11Z)) => 2-MLCL(14:1(11Z)/0:0/14:1(11Z)/18:1(11Z)); enzyme: Cardiolipin-specific deacylase 1, mitochondrial; found in 2 microbes; source RHEA
CL(14:1(11Z)/18:1(11Z)/14:1(11Z)/18:1(9Z)) => 2-MLCL(14:1(11Z)/18:1(11Z)/14:1(11Z)/0:0); enzyme: Cardiolipin-specific deacylase 1, mitochondrial; found in 2 microbes, among them Saccharomyces cerevisiae, Schizosaccharomyces pombe; source RHEA
CL(14:1(11Z)/18:1(11Z)/14:1(9Z)/18:1(11Z)) => 2-MLCL(14:1(11Z)/18:1(11Z)/14:1(9Z)/0:0); enzyme: Cardiolipin-specific deacylase 1, mitochondrial; found in 2 microbes, among them Saccharomyces cerevisiae, Schizosaccharomyces pombe; source RHEA
CL(14:1(11Z)/18:1(11Z)/14:1(9Z)/18:1(9Z)) => 2-MLCL(14:1(11Z)/18:1(11Z)/14:1(9Z)/0:0); enzyme: Cardiolipin-specific deacylase 1, mitochondrial; found in 2 microbes, among them Saccharomyces cerevisiae, Schizosaccharomyces pombe; source RHEA
CL(14:1(11Z)/18:1(11Z)/18:1(11Z)/18:1(11Z)) => 2-MLCL(14:1(11Z)/0:0/18:1(11Z)/18:1(11Z)); enzyme: Cardiolipin-specific deacylase 1, mitochondrial; found in 2 microbes; source RHEA
CL(14:1(11Z)/18:1(11Z)/18:1(11Z)/18:1(9Z)) => 2-MLCL(14:1(11Z)/0:0/18:1(11Z)/18:1(9Z)); enzyme: Cardiolipin-specific deacylase 1, mitochondrial; found in 2 microbes, among them Saccharomyces cerevisiae, Schizosaccharomyces pombe; source RHEA
CL(14:1(11Z)/18:1(11Z)/18:1(11Z)/20:0) => 2-MLCL(14:1(11Z)/0:0/18:1(11Z)/20:0); enzyme: Cardiolipin-specific deacylase 1, mitochondrial; found in 2 microbes, among them Saccharomyces cerevisiae, Schizosaccharomyces pombe; source RHEA
CL(14:1(11Z)/18:1(11Z)/18:1(11Z)/20:1(11Z)) => 2-MLCL(14:1(11Z)/0:0/18:1(11Z)/20:1(11Z)); enzyme: Cardiolipin-specific deacylase 1, mitochondrial; found in 2 microbes, among them Saccharomyces cerevisiae, Schizosaccharomyces pombe; source RHEA
CL(14:1(11Z)/18:1(11Z)/18:1(11Z)/20:1(13Z)) => 2-MLCL(14:1(11Z)/0:0/18:1(11Z)/20:1(13Z)); enzyme: Cardiolipin-specific deacylase 1, mitochondrial; found in 2 microbes, among them Saccharomyces cerevisiae, Schizosaccharomyces pombe; source RHEA
CL(14:1(11Z)/18:1(11Z)/18:1(11Z)/22:0) => 2-MLCL(14:1(11Z)/0:0/18:1(11Z)/22:0); enzyme: Cardiolipin-specific deacylase 1, mitochondrial; found in 2 microbes; source RHEA
CL(14:1(11Z)/18:1(11Z)/18:1(11Z)/22:1(11Z)) => 2-MLCL(14:1(11Z)/0:0/18:1(11Z)/22:1(11Z)); enzyme: Cardiolipin-specific deacylase 1, mitochondrial; found in 2 microbes, among them Saccharomyces cerevisiae, Schizosaccharomyces pombe; source RHEA
CL(14:1(11Z)/18:1(11Z)/18:1(11Z)/22:1(9Z)) => 2-MLCL(14:1(11Z)/0:0/18:1(11Z)/22:1(9Z)); enzyme: Cardiolipin-specific deacylase 1, mitochondrial; found in 2 microbes, among them Saccharomyces cerevisiae, Schizosaccharomyces pombe; source RHEA
CL(14:1(11Z)/18:1(11Z)/18:1(9Z)/18:1(11Z)) => 2-MLCL(14:1(11Z)/0:0/18:1(9Z)/18:1(11Z)); enzyme: Cardiolipin-specific deacylase 1, mitochondrial; found in 2 microbes, among them Saccharomyces cerevisiae, Schizosaccharomyces pombe; source RHEA
CL(14:1(11Z)/18:1(11Z)/18:1(9Z)/18:1(9Z)) => 2-MLCL(14:1(11Z)/0:0/18:1(9Z)/18:1(9Z)); enzyme: Cardiolipin-specific deacylase 1, mitochondrial; found in 2 microbes; source RHEA
CL(14:1(11Z)/18:1(11Z)/18:1(9Z)/20:0) => 2-MLCL(14:1(11Z)/0:0/18:1(9Z)/20:0); enzyme: Cardiolipin-specific deacylase 1, mitochondrial; found in 2 microbes, among them Saccharomyces cerevisiae, Schizosaccharomyces pombe; source RHEA
CL(14:1(11Z)/18:1(11Z)/18:1(9Z)/20:1(11Z)) => 2-MLCL(14:1(11Z)/0:0/18:1(9Z)/20:1(11Z)); enzyme: Cardiolipin-specific deacylase 1, mitochondrial; found in 2 microbes; source RHEA
CL(14:1(11Z)/18:1(11Z)/18:1(9Z)/20:1(13Z)) => 2-MLCL(14:1(11Z)/0:0/18:1(9Z)/20:1(13Z)); enzyme: Cardiolipin-specific deacylase 1, mitochondrial; found in 2 microbes, among them Saccharomyces cerevisiae, Schizosaccharomyces pombe; source RHEA
CL(14:1(11Z)/18:1(11Z)/18:1(9Z)/22:0) => 2-MLCL(14:1(11Z)/0:0/18:1(9Z)/22:0); enzyme: Cardiolipin-specific deacylase 1, mitochondrial; found in 2 microbes, among them Saccharomyces cerevisiae, Schizosaccharomyces pombe; source RHEA
CL(14:1(11Z)/18:1(11Z)/18:1(9Z)/22:1(11Z)) => 2-MLCL(14:1(11Z)/0:0/18:1(9Z)/22:1(11Z)); enzyme: Cardiolipin-specific deacylase 1, mitochondrial; found in 2 microbes, among them Saccharomyces cerevisiae, Schizosaccharomyces pombe; source RHEA
CL(14:1(11Z)/18:1(11Z)/18:1(9Z)/22:1(9Z)) => 2-MLCL(14:1(11Z)/0:0/18:1(9Z)/22:1(9Z)); enzyme: Cardiolipin-specific deacylase 1, mitochondrial; found in 2 microbes, among them Saccharomyces cerevisiae, Schizosaccharomyces pombe; source RHEA
CL(14:1(11Z)/18:1(11Z)/20:0/20:0) => 2-MLCL(20:0/20:0/14:1(11Z)/0:0); enzyme: Cardiolipin-specific deacylase 1, mitochondrial; found in 2 microbes, among them Saccharomyces cerevisiae, Schizosaccharomyces pombe; source RHEA
CL(14:1(11Z)/18:1(11Z)/20:0/20:1(11Z)) => 2-MLCL(14:1(11Z)/0:0/20:0/20:1(11Z)); enzyme: Cardiolipin-specific deacylase 1, mitochondrial; found in 2 microbes, among them Saccharomyces cerevisiae, Schizosaccharomyces pombe; source RHEA
CL(14:1(11Z)/18:1(11Z)/20:0/20:1(13Z)) => 2-MLCL(14:1(11Z)/0:0/20:0/20:1(13Z)); enzyme: Cardiolipin-specific deacylase 1, mitochondrial; found in 2 microbes, among them Saccharomyces cerevisiae, Schizosaccharomyces pombe; source RHEA
CL(14:1(11Z)/18:1(11Z)/20:1(11Z)/20:1(11Z)) => 2-MLCL(20:1(11Z)/20:1(11Z)/14:1(11Z)/0:0); enzyme: Cardiolipin-specific deacylase 1, mitochondrial; found in 2 microbes; source RHEA
CL(14:1(11Z)/18:1(11Z)/20:1(11Z)/20:1(13Z)) => 2-MLCL(20:1(11Z)/20:1(13Z)/14:1(11Z)/0:0); enzyme: Cardiolipin-specific deacylase 1, mitochondrial; found in 2 microbes, among them Saccharomyces cerevisiae, Schizosaccharomyces pombe; source RHEA
CL(14:1(11Z)/18:1(11Z)/20:1(13Z)/20:1(11Z)) => 2-MLCL(20:1(13Z)/20:1(11Z)/14:1(11Z)/0:0); enzyme: Cardiolipin-specific deacylase 1, mitochondrial; found in 2 microbes, among them Saccharomyces cerevisiae, Schizosaccharomyces pombe; source RHEA
CL(14:1(11Z)/18:1(11Z)/20:1(13Z)/20:1(13Z)) => 2-MLCL(20:1(13Z)/20:1(13Z)/14:1(11Z)/0:0); enzyme: Cardiolipin-specific deacylase 1, mitochondrial; found in 2 microbes, among them Saccharomyces cerevisiae, Schizosaccharomyces pombe; source RHEA
CL(14:1(11Z)/18:1(9Z)/14:1(11Z)/18:1(11Z)) => 2-MLCL(14:1(11Z)/0:0/14:1(11Z)/18:1(11Z)); enzyme: Cardiolipin-specific deacylase 1, mitochondrial; found in 2 microbes; source RHEA
CL(14:1(11Z)/18:1(9Z)/14:1(11Z)/18:1(9Z)) => 2-MLCL(14:1(11Z)/0:0/14:1(11Z)/18:1(9Z)); enzyme: Cardiolipin-specific deacylase 1, mitochondrial; found in 2 microbes, among them Saccharomyces cerevisiae, Schizosaccharomyces pombe; source RHEA
CL(14:1(11Z)/18:1(9Z)/14:1(9Z)/18:1(11Z)) => 2-MLCL(14:1(11Z)/0:0/14:1(9Z)/18:1(9Z)); enzyme: Cardiolipin-specific deacylase 1, mitochondrial; found in 2 microbes, among them Saccharomyces cerevisiae, Schizosaccharomyces pombe; source RHEA
CL(14:1(11Z)/18:1(9Z)/14:1(9Z)/18:1(9Z)) => 2-MLCL(14:1(11Z)/0:0/14:1(9Z)/18:1(9Z)); enzyme: Cardiolipin-specific deacylase 1, mitochondrial; found in 2 microbes, among them Saccharomyces cerevisiae, Schizosaccharomyces pombe; source RHEA
CL(14:1(11Z)/18:1(9Z)/18:1(11Z)/18:1(11Z)) => 2-MLCL(14:1(11Z)/0:0/18:1(11Z)/18:1(11Z)); enzyme: Cardiolipin-specific deacylase 1, mitochondrial; found in 2 microbes, among them Saccharomyces cerevisiae, Schizosaccharomyces pombe; source RHEA
CL(14:1(11Z)/18:1(9Z)/18:1(11Z)/18:1(9Z)) => 2-MLCL(14:1(11Z)/0:0/18:1(11Z)/18:1(9Z)); enzyme: Cardiolipin-specific deacylase 1, mitochondrial; found in 2 microbes, among them Saccharomyces cerevisiae, Schizosaccharomyces pombe; source RHEA
CL(14:1(11Z)/18:1(9Z)/18:1(11Z)/20:0) => 2-MLCL(14:1(11Z)/0:0/18:1(11Z)/20:0); enzyme: Cardiolipin-specific deacylase 1, mitochondrial; found in 2 microbes, among them Saccharomyces cerevisiae, Schizosaccharomyces pombe; source RHEA
CL(14:1(11Z)/18:1(9Z)/18:1(11Z)/20:1(11Z)) => 2-MLCL(14:1(11Z)/0:0/18:1(11Z)/20:1(11Z)); enzyme: Cardiolipin-specific deacylase 1, mitochondrial; found in 2 microbes, among them Saccharomyces cerevisiae, Schizosaccharomyces pombe; source RHEA
CL(14:1(11Z)/18:1(9Z)/18:1(11Z)/20:1(13Z)) => 2-MLCL(14:1(11Z)/0:0/18:1(11Z)/20:1(13Z)); enzyme: Cardiolipin-specific deacylase 1, mitochondrial; found in 2 microbes, among them Saccharomyces cerevisiae, Schizosaccharomyces pombe; source RHEA
CL(14:1(11Z)/18:1(9Z)/18:1(11Z)/22:0) => 2-MLCL(14:1(11Z)/0:0/18:1(11Z)/22:0); enzyme: Cardiolipin-specific deacylase 1, mitochondrial; found in 2 microbes, among them Saccharomyces cerevisiae, Schizosaccharomyces pombe; source RHEA
CL(14:1(11Z)/18:1(9Z)/18:1(11Z)/22:1(11Z)) => 2-MLCL(14:1(11Z)/0:0/18:1(11Z)/22:1(11Z)); enzyme: Cardiolipin-specific deacylase 1, mitochondrial; found in 2 microbes, among them Saccharomyces cerevisiae, Schizosaccharomyces pombe; source RHEA
CL(14:1(11Z)/18:1(9Z)/18:1(11Z)/22:1(9Z)) => 2-MLCL(14:1(11Z)/0:0/18:1(11Z)/22:1(9Z)); enzyme: Cardiolipin-specific deacylase 1, mitochondrial; found in 2 microbes, among them Saccharomyces cerevisiae, Schizosaccharomyces pombe; source RHEA
CL(14:1(11Z)/18:1(9Z)/18:1(9Z)/18:1(11Z)) => 2-MLCL(14:1(11Z)/0:0/18:1(9Z)/18:1(11Z)); enzyme: Cardiolipin-specific deacylase 1, mitochondrial; found in 2 microbes, among them Saccharomyces cerevisiae, Schizosaccharomyces pombe; source RHEA
CL(14:1(11Z)/18:1(9Z)/18:1(9Z)/18:1(9Z)) => 2-MLCL(14:1(11Z)/0:0/18:1(9Z)/18:1(9Z)); enzyme: Cardiolipin-specific deacylase 1, mitochondrial; found in 2 microbes, among them Saccharomyces cerevisiae, Schizosaccharomyces pombe; source RHEA
CL(14:1(11Z)/18:1(9Z)/18:1(9Z)/20:0) => 2-MLCL(14:1(11Z)/0:0/18:1(9Z)/20:0); enzyme: Cardiolipin-specific deacylase 1, mitochondrial; found in 2 microbes, among them Saccharomyces cerevisiae, Schizosaccharomyces pombe; source RHEA
CL(14:1(11Z)/18:1(9Z)/18:1(9Z)/20:1(11Z)) => 2-MLCL(14:1(11Z)/0:0/18:1(9Z)/20:1(11Z)); enzyme: Cardiolipin-specific deacylase 1, mitochondrial; found in 2 microbes, among them Saccharomyces cerevisiae, Schizosaccharomyces pombe; source RHEA
CL(14:1(11Z)/18:1(9Z)/18:1(9Z)/20:1(13Z)) => 2-MLCL(14:1(11Z)/0:0/18:1(9Z)/20:1(13Z)); enzyme: Cardiolipin-specific deacylase 1, mitochondrial; found in 2 microbes, among them Saccharomyces cerevisiae, Schizosaccharomyces pombe; source RHEA
CL(14:1(11Z)/20:1(11Z)/14:1(9Z)/20:1(13Z)) => 2-MLCL(14:1(11Z)/0:0/14:1(9Z)/20:1(11Z)); enzyme: Cardiolipin-specific deacylase 1, mitochondrial; found in 2 microbes, among them Saccharomyces cerevisiae, Schizosaccharomyces pombe; source RHEA
CL(14:1(11Z)/20:1(13Z)/14:1(11Z)/20:1(13Z)) => 2-MLCL(14:1(11Z)/0:0/14:1(11Z)/20:1(13Z)); enzyme: Cardiolipin-specific deacylase 1, mitochondrial; found in 2 microbes, among them Saccharomyces cerevisiae, Schizosaccharomyces pombe; source RHEA
CL(14:1(11Z)/20:1(13Z)/14:1(9Z)/20:1(13Z)) => 2-MLCL(14:1(11Z)/20:1(13Z)/14:1(9Z)/0:0); enzyme: Cardiolipin-specific deacylase 1, mitochondrial; found in 2 microbes, among them Saccharomyces cerevisiae, Schizosaccharomyces pombe; source RHEA
CL(14:1(11Z)/22:1(11Z)/14:1(11Z)/22:1(9Z)) => 2-MLCL(14:1(11Z)/22:1(11Z)/14:1(11Z)/0:0); enzyme: Cardiolipin-specific deacylase 1, mitochondrial; found in 2 microbes, among them Saccharomyces cerevisiae, Schizosaccharomyces pombe; source RHEA
CL(14:1(11Z)/22:1(11Z)/14:1(9Z)/22:1(9Z)) => 2-MLCL(14:1(11Z)/22:1(11Z)/14:1(9Z)/0:0); enzyme: Cardiolipin-specific deacylase 1, mitochondrial; found in 2 microbes, among them Saccharomyces cerevisiae, Schizosaccharomyces pombe; source RHEA
CL(14:1(11Z)/22:1(9Z)/14:1(11Z)/22:1(11Z)) => 2-MLCL(14:1(11Z)/22:1(11Z)/14:1(11Z)/0:0); enzyme: Cardiolipin-specific deacylase 1, mitochondrial; found in 2 microbes, among them Saccharomyces cerevisiae, Schizosaccharomyces pombe; source RHEA
CL(14:1(11Z)/22:1(9Z)/14:1(11Z)/22:1(9Z)) => 2-MLCL(14:1(11Z)/0:0/14:1(11Z)/22:1(9Z)); enzyme: Cardiolipin-specific deacylase 1, mitochondrial; found in 2 microbes, among them Saccharomyces cerevisiae, Schizosaccharomyces pombe; source RHEA
CL(14:1(11Z)/22:1(9Z)/14:1(9Z)/22:1(11Z)) => 2-MLCL(14:1(11Z)/0:0/14:1(9Z)/22:1(9Z)); enzyme: Cardiolipin-specific deacylase 1, mitochondrial; found in 2 microbes, among them Saccharomyces cerevisiae, Schizosaccharomyces pombe; source RHEA
CL(14:1(11Z)/22:1(9Z)/14:1(9Z)/22:1(9Z)) => 2-MLCL(14:1(11Z)/0:0/14:1(9Z)/22:1(9Z)); enzyme: Cardiolipin-specific deacylase 1, mitochondrial; found in 2 microbes, among them Saccharomyces cerevisiae, Schizosaccharomyces pombe; source RHEA
CL(14:1(9Z)/14:1(11Z)/14:1(11Z)/18:0) => 2-MLCL(14:1(9Z)/0:0/14:1(11Z)/18:0); enzyme: Cardiolipin-specific deacylase 1, mitochondrial; found in 2 microbes, among them Saccharomyces cerevisiae, Schizosaccharomyces pombe; source RHEA
CL(14:1(9Z)/14:1(11Z)/14:1(11Z)/18:1(11Z)) => 2-MLCL(14:1(9Z)/0:0/14:1(11Z)/18:1(11Z)); enzyme: Cardiolipin-specific deacylase 1, mitochondrial; found in 2 microbes, among them Saccharomyces cerevisiae, Schizosaccharomyces pombe; source RHEA
CL(14:1(9Z)/14:1(11Z)/14:1(11Z)/18:1(9Z)) => 2-MLCL(14:1(9Z)/0:0/14:1(11Z)/18:1(9Z)); enzyme: Cardiolipin-specific deacylase 1, mitochondrial; found in 2 microbes, among them Saccharomyces cerevisiae, Schizosaccharomyces pombe; source RHEA
CL(14:1(9Z)/14:1(11Z)/14:1(11Z)/20:0) => 2-MLCL(14:1(9Z)/0:0/14:1(11Z)/20:0); enzyme: Cardiolipin-specific deacylase 1, mitochondrial; found in 2 microbes, among them Saccharomyces cerevisiae, Schizosaccharomyces pombe; source RHEA
CL(14:1(9Z)/14:1(11Z)/14:1(11Z)/20:1(11Z)) => 2-MLCL(14:1(9Z)/0:0/14:1(11Z)/20:1(11Z)); enzyme: Cardiolipin-specific deacylase 1, mitochondrial; found in 2 microbes, among them Saccharomyces cerevisiae, Schizosaccharomyces pombe; source RHEA
CL(14:1(9Z)/14:1(11Z)/14:1(11Z)/20:1(13Z)) => 2-MLCL(14:1(9Z)/0:0/14:1(11Z)/20:1(13Z)); enzyme: Cardiolipin-specific deacylase 1, mitochondrial; found in 2 microbes, among them Saccharomyces cerevisiae, Schizosaccharomyces pombe; source RHEA
CL(14:1(9Z)/14:1(11Z)/14:1(11Z)/22:0) => 2-MLCL(14:1(9Z)/0:0/14:1(11Z)/22:0); enzyme: Cardiolipin-specific deacylase 1, mitochondrial; found in 2 microbes, among them Saccharomyces cerevisiae, Schizosaccharomyces pombe; source RHEA
CL(14:1(9Z)/14:1(11Z)/14:1(11Z)/22:1(11Z)) => 2-MLCL(14:1(9Z)/0:0/14:1(11Z)/22:1(11Z)); enzyme: Cardiolipin-specific deacylase 1, mitochondrial; found in 2 microbes, among them Saccharomyces cerevisiae, Schizosaccharomyces pombe; source RHEA
CL(14:1(9Z)/14:1(11Z)/14:1(11Z)/22:1(9Z)) => 2-MLCL(14:1(9Z)/0:0/14:1(11Z)/22:1(9Z)); enzyme: Cardiolipin-specific deacylase 1, mitochondrial; found in 2 microbes, among them Saccharomyces cerevisiae, Schizosaccharomyces pombe; source RHEA
CL(14:1(9Z)/14:1(11Z)/14:1(11Z)/24:0) => 2-MLCL(14:1(9Z)/0:0/14:1(11Z)/24:0); enzyme: Cardiolipin-specific deacylase 1, mitochondrial; found in 2 microbes, among them Saccharomyces cerevisiae, Schizosaccharomyces pombe; source RHEA
CL(14:1(9Z)/14:1(11Z)/14:1(11Z)/24:1(11Z)) => 2-MLCL(14:1(9Z)/0:0/14:1(11Z)/24:1(11Z)); enzyme: Cardiolipin-specific deacylase 1, mitochondrial; found in 2 microbes, among them Saccharomyces cerevisiae, Schizosaccharomyces pombe; source RHEA
CL(14:1(9Z)/14:1(11Z)/14:1(11Z)/24:1(9Z)) => 2-MLCL(14:1(9Z)/0:0/14:1(11Z)/24:1(9Z)); enzyme: Cardiolipin-specific deacylase 1, mitochondrial; found in 2 microbes, among them Saccharomyces cerevisiae, Schizosaccharomyces pombe; source RHEA
CL(14:1(9Z)/14:1(11Z)/14:1(11Z)/26:0) => 2-MLCL(14:1(9Z)/0:0/14:1(11Z)/26:0); enzyme: Cardiolipin-specific deacylase 1, mitochondrial; found in 2 microbes, among them Saccharomyces cerevisiae, Schizosaccharomyces pombe; source RHEA
CL(14:1(9Z)/14:1(11Z)/14:1(11Z)/26:1(11Z)) => 2-MLCL(14:1(9Z)/0:0/14:1(11Z)/26:1(11Z)); enzyme: Cardiolipin-specific deacylase 1, mitochondrial; found in 2 microbes, among them Saccharomyces cerevisiae, Schizosaccharomyces pombe; source RHEA
CL(14:1(9Z)/14:1(11Z)/14:1(11Z)/28:0) => 2-MLCL(14:1(9Z)/0:0/14:1(11Z)/28:0); enzyme: Cardiolipin-specific deacylase 1, mitochondrial; found in 2 microbes, among them Saccharomyces cerevisiae, Schizosaccharomyces pombe; source RHEA
CL(14:1(9Z)/14:1(11Z)/14:1(11Z)/28:1(11Z)) => 2-MLCL(14:1(9Z)/0:0/14:1(11Z)/28:1(11Z)); enzyme: Cardiolipin-specific deacylase 1, mitochondrial; found in 2 microbes, among them Saccharomyces cerevisiae, Schizosaccharomyces pombe; source RHEA
CL(14:1(9Z)/14:1(11Z)/14:1(11Z)/30:0) => 2-MLCL(14:1(9Z)/0:0/14:1(11Z)/30:0); enzyme: Cardiolipin-specific deacylase 1, mitochondrial; found in 2 microbes, among them Saccharomyces cerevisiae, Schizosaccharomyces pombe; source RHEA
CL(14:1(9Z)/14:1(11Z)/14:1(9Z)/18:0) => 2-MLCL(14:1(9Z)/0:0/14:1(9Z)/18:0); enzyme: Cardiolipin-specific deacylase 1, mitochondrial; found in 2 microbes, among them Saccharomyces cerevisiae, Schizosaccharomyces pombe; source RHEA
CL(14:1(9Z)/14:1(11Z)/14:1(9Z)/18:1(11Z)) => 2-MLCL(14:1(9Z)/0:0/14:1(9Z)/18:1(11Z)); enzyme: Cardiolipin-specific deacylase 1, mitochondrial; found in 2 microbes, among them Saccharomyces cerevisiae, Schizosaccharomyces pombe; source RHEA
CL(14:1(9Z)/14:1(11Z)/14:1(9Z)/18:1(9Z)) => 2-MLCL(14:1(9Z)/18:1(9Z)/14:1(9Z)/0:0); enzyme: Cardiolipin-specific deacylase 1, mitochondrial; found in 2 microbes, among them Saccharomyces cerevisiae, Schizosaccharomyces pombe; source RHEA